Pathway: protoporphyrin-IX biosynthesis
Organism: Pseudomonas paraeruginosa (strain DSM 24068 / PA7) (Pseudomonas aeruginosa (strain PA7))

Class: Porphyrin-containing compound metabolism

Sub-pathway: 5-aminolevulinate from L-glutamyl-tRNA(Glu)
Step 1 of 2: Glutamyl-tRNA reductase, gene hemA (PSPA7_5315), UniProt A6VC62, EC 1.2.1.70
  (S)-4-amino-5-oxopentanoate + tRNA(Glu) + NADP(+) = L-glutamyl-tRNA(Glu) + NADPH + H(+) [RHEA:12344]
  Evidence for the pathway: by sequence model
Step 2 of 2: Glutamate-1-semialdehyde 2,1-aminomutase, gene hemL (PSPA7_1131), UniProt A6V0D2, EC 5.4.3.8
  (S)-4-amino-5-oxopentanoate = 5-aminolevulinate [RHEA:14265]
  Cofactors: pyridoxal 5'-phosphate
  Location: Cytoplasm
  Evidence for the pathway: by sequence model

Sub-pathway: coproporphyrinogen-III from 5-aminolevulinate
Step 2 of 4: Porphobilinogen deaminase, gene hemC (PSPA7_6006), UniProt A6VE37, EC 2.5.1.61
  4 porphobilinogen + H2O = hydroxymethylbilane + 4 NH4(+) [RHEA:13185]
  Cofactors: dipyrromethane
  Evidence for the pathway: by sequence model
Step 4 of 4: Uroporphyrinogen decarboxylase, gene hemE (PSPA7_5771), UniProt A6VDF5, EC 4.1.1.37
  uroporphyrinogen III + 4 H(+) = coproporphyrinogen III + 4 CO2 [RHEA:19865]
  Location: Cytoplasm
  Evidence for the pathway: by sequence model

Sub-pathway: protoporphyrinogen-IX from coproporphyrinogen-III (O2 route)
Step 1 of 1: Oxygen-dependent coproporphyrinogen-III oxidase, gene hemF (PSPA7_0025), UniProt A6UX86, EC 1.3.3.3
  coproporphyrinogen III + O2 + 2 H(+) = protoporphyrinogen IX + 2 CO2 + 2 H2O [RHEA:18257]
  Cofactors: a divalent metal cation
  Location: Cytoplasm
  Function: Involved in the heme biosynthesis. Catalyzes the aerobic oxidative decarboxylation of propionate groups of rings A and B of coproporphyrinogen-III to yield the vinyl groups in protoporphyrinogen-IX.
  Evidence for the pathway: by sequence model
